Transport, Nuclear in an unnamed organism
Subsystem of Jerby2010_Liver_Metabolism (BioModels MODEL1009150002), a genome-scale metabolic model of an unnamed organism. It holds 31 reactions.

reaction | equation | compartment | EC | gene rule | PMID
CHOLtn: Choline transport, nuclear through pores | Choline [cytoplasm] <=> Choline [nucleus] | several | - | - | -
DTTPtn: dTTP diffusion in nucleus | dTTP [cytoplasm] <=> dTTP [nucleus] | several | - | - | -
PA_HStn: phosphatidate transport, nuclear | phosphatidic acid (homo sapiens) [cytoplasm] <=> phosphatidic acid (homo sapiens) [nucleus] | several | - | - | -
DNADtn: dNAD transport, nuclear trhough pore | Deamino-NAD+ [cytoplasm] <=> Deamino-NAD+ [nucleus] | several | - | - | -
Uritn: uridine  transport in nucleus | Uridine [cytoplasm] <=> Uridine [nucleus] | several | - | - | -
MI14Ptn: inositol 1,4-bisphosphate nuclear transport (diffusion) | 1D-myo-Inositol 1,4-bisphosphate [cytoplasm] <=> 1D-myo-Inositol 1,4-bisphosphate [nucleus] | several | - | - | -
ATPtn: ATP diffusion in nucleus | ATP [cytoplasm] <=> ATP [nucleus] | several | - | - | -
H2Otn: H2O transport, nuclear | H2O [nucleus] <=> H2O [cytoplasm] | several | - | - | -
DATPtn: dATP diffusion in nucleus | dATP [cytoplasm] <=> dATP [nucleus] | several | - | - | -
DUDPtn: dUDP nuclear transport | dUDP [cytoplasm] <=> dUDP [nucleus] | several | - | - | -
35CGMPtn: 35cGMP nuclear transport | 3',5'-Cyclic GMP [cytoplasm] <=> 3',5'-Cyclic GMP [nucleus] | several | - | - | -
COAtn: coenzyme A transport, nuclear | Coenzyme A [cytoplasm] <=> Coenzyme A [nucleus] | several | - | - | -
NICRNTtn: NICRNT transport, nuclear trhough pore | Nicotinate D-ribonucleotide [cytoplasm] <=> Nicotinate D-ribonucleotide [nucleus] | several | - | - | -
ITPtn: ITP nuclear transport | ITP [cytoplasm] <=> ITP [nucleus] | several | - | - | -
DURItn: deoxyuridine  transport in nucleus | Deoxyuridine [cytoplasm] <=> Deoxyuridine [nucleus] | several | - | - | -
NH4tn: ammonia nuclear transport | Ammonium [cytoplasm] <=> Ammonium [nucleus] | several | - | - | -
ACHtn: Acetylcholin transport, nuclear trhough pores | Acetylcholine [nucleus] <=> Acetylcholine [cytoplasm] | several | - | - | -
IDPtn: IDP nuclear transport | IDP [cytoplasm] <=> IDP [nucleus] | several | - | - | -
PAIL4P_HStn: phosphatidylinositol 4-phosphate nuclear transport (diffusion) | 1-Phosphatidyl-1D-myo-inositol 4-phosphate (Homo sapiens) [cytoplasm] <=> 1-Phosphatidyl-1D-myo-inositol 4-phosphate (Homo sapiens) [nucleus] | several | - | - | -
DTDPtn: dTDP nuclear transport | dTDP [cytoplasm] <=> dTDP [nucleus] | several | - | - | -
DITPtn: dITP nuclear transport | dITP [cytoplasm] <=> dITP [nucleus] | several | - | - | -
DUMPtn: dUMP nuclear transport | dUMP [cytoplasm] <=> dUMP [nucleus] | several | - | - | -
DIDPtn: dIDP nuclear transport | dIDP [cytoplasm] <=> dIDP [nucleus] | several | - | - | -
NADtn: NAD transport, nuclear through pores | Nicotinamide adenine dinucleotide [nucleus] <=> Nicotinamide adenine dinucleotide [cytoplasm] | several | - | - | -
CYTDtn: cytidine  transport in nucleus | Cytidine [cytoplasm] <=> Cytidine [nucleus] | several | - | - | -
PAIL_HStn: phosphatidylinositol nuclear transport (diffusion) | phosphatidylinositol (homo sapiens) [cytoplasm] <=> phosphatidylinositol (homo sapiens) [nucleus] | several | - | - | -
DCTPtn: dCTP diffusion in nucleus | dCTP [cytoplasm] <=> dCTP [nucleus] | several | - | - | -
GMPtn: GMP nuclear transport | GMP [cytoplasm] <=> GMP [nucleus] | several | - | - | -
NMNtn: NMN transport, nuclear trhough pore | NMN [cytoplasm] <=> NMN [nucleus] | several | - | - | -
PItn: phosphate transport, nuclear | Phosphate [nucleus] <=> Phosphate [cytoplasm] | several | - | - | -
ACCOAtn: acetyl-CoA transport, nuclear | Acetyl-CoA [cytoplasm] <=> Acetyl-CoA [nucleus] | several | - | - | -